A lipid-related gene of Saccharomyces cerevisiae S288c (LIPID MAPS Proteome Database).

Function: Required for transport of secretory proteins from the Golgi complex. Catalyzes the transfer of phosphatidylinositol and phosphatidylcholine between membranes in vitro. Essential for viability and secretion.
Similarity: Contains 1 CRAL-TRIO domain. {ECO:0000255 PROSITE- ProRule:PRU00056}.
Subcellular Location: Golgi apparatus membrane; Peripheral membrane protein.
GO function: phosphatidylcholine transporter activity (IDA); phosphatidylinositol transporter activity (IDA)
GO process: ascospore formation (IMP); Golgi to plasma membrane protein transport (IMP); Golgi to vacuole transport (IMP); Golgi vesicle budding (IDA); negative regulation of phosphatidylcholine biosynthetic process (IDA); negative regulation of phosphatidylglycerol biosynthetic process (IMP); phosphatidylinositol metabolic process (IMP); phospholipid transport (IDA)
GO component: cytoplasm (IDA); cytosol (IDA); Golgi apparatus (IDA); Golgi membrane (IDA)
Domains: CRAL-TRIO domain; CRAL/TRIO, N-terminal domain; Cellular retinaldehyde binding/alpha-tocopherol transport

The entry described above is SEC14, phosphatidylinositol/phosphatidylcholine transfer protein SEC14 (Saccharomyces cerevisiae S288c).